Cross-talk between DNA damage and immune response
Prospects for combining immune checkpoint blockade with PARP inhibition. Anping Li, et al. J Hematol Oncol. 2019;12:98. PMC6744711, F2

The cross-talk between DNA damage and immune response. Following the stimulation of cytoplasmic dsDNA, cGAS is activated and catalyzes the generation of cyclic-dinucleotide. CDN is a second messenger which promotes the conformational change of STING. Active STING mainly initiates the downstream TBK1-IRF3-Type I IFN pathway. Besides, STING could activate the NF-κB pathway which cooperates with IRF3 to upregulate the generation of type I IFN. Type I IFN has a substantial influence on systemic immune response and regulates multiple components in anti-cancer immunity. Moreover, PARPi treatment-induced double-strand break could upregulate PD-L1 expression by augmented anti-cancer immunity or ATM-ATR-Chk1 pathway. Lastly, after receiving PARPi treatment, accumulated chromosome rearrangements generate plenty of neoantigens and elevate the immunogenicity of tumor. DSB, double-strand break; STING, stimulator of interferon genes; cGAS cyclic GMP-AMP synthase; TMB, tumor mutation burden

Candidate Homo sapiens genes, from OCR of the figure and alias matching: CGAS, IRF3, ATR, ATM, IRF1
